Pathway figure: Population genomics of adaptive loss of function
Paper: The population genomics of adaptive loss of function. J. Grey Monroe, et al. Heredity (Edinb). 2021 Feb 11 :1-13. PMC7878030, F1

Caption: In each example, multiple independent variants can be combined to constitute the population scale loss-of-function allele state. a Loss of function in SLC30A8 is associated with reduced risk of type 2 diabetes in humans (Flannick et al. ; Dwivedi et al. ). b Experimental evolution in Pseudomonas aeruginosa resulted repeatedly in loss-of-function mutations in nfxB, conferring antibiotic resistance (Wong et al. ). c Experimental evolution in yeast led to consistent disruption of specific signaling pathway genes including MTH1 during adaptation to stable environments (Kvitek and Sherlock ). d Populations of Plasmodium falciparum repeatedly evolved loss-of-function alleles in Epac during adaptation to lab culture environments (Claessens et al. ). e Natural RDO5 loss-of-function variants in Arabidopsis thaliana occurred at high frequency in northwest Europe and caused reduced seed dormancy, a trait under strong locally adaptive selection (Xiang et al. ). f Adaptation to agricultural intensification led to selection for semi-dwarf rice, which is caused by loss-of-function variants in GA20ox2 (Spielmeyer et al. ; Sasaki et al. ).
